RHEA:63424: 2-phospho-L-lactate guanylyltransferase

Enzyme classification: EC 2.7.7.68, 2-phospho-L-lactate guanylyltransferase
Equation: (2S)-2-phospholactate + GTP + H(+) = (2S)-lactyl-2-diphospho-5'-guanosine + diphosphate
Left side:
- (2S)-2-phospholactate [2-phosphonato-L-lactate(3−)]: CHEBI:59906; formula C3H4O6P, charge -3; SMILES C[C@H](OP(=O)([O-])[O-])C(=O)[O-]
- GTP [GTP(4−)]: CHEBI:37565; formula C10H12N5O14P3, charge -4; SMILES Nc1nc2c(ncn2[C@@H]2O[C@H](COP(=O)([O-])OP(=O)([O-])OP(=O)([O-])[O-])[C@@H](O)[C@H]2O)c(=O)[nH]1
- H(+) [hydron]: CHEBI:15378; formula H, charge 1; SMILES [H+]
Right side:
- (2S)-lactyl-2-diphospho-5'-guanosine [L-lactyl-2-diphospho-5'-guanosine(3−)]: CHEBI:59435; formula C13H16N5O13P2, charge -3; SMILES C[C@H](OP(=O)([O-])OP(=O)([O-])OC[C@H]1O[C@@H](n2cnc3c(=O)[nH]c(N)nc32)[C@H](O)[C@@H]1O)C(=O)[O-]
- diphosphate [diphosphate(3−)]: CHEBI:33019; formula HO7P2, charge -3; SMILES O=P([O-])([O-])OP(=O)([O-])O
Reaction SMILES (left to right): C[C@H](OP(=O)([O-])[O-])C(=O)[O-].NC1=NC2=C(N=CN2[C@@H]2O[C@H](COP(=O)([O-])OP(=O)([O-])OP(=O)([O-])[O-])[C@@H](O)[C@H]2O)C(=O)N1.[H+]>>C[C@H](OP(=O)([O-])OP(=O)([O-])OC[C@H]1O[C@@H](N2C=NC3=C2N=C(N)NC3=O)[C@H](O)[C@@H]1O)C(=O)[O-].O=P([O-])([O-])OP(=O)([O-])O
Status: approved, chemically balanced.
Gene Ontology function: GO:0043814 phospholactate guanylyltransferase activity
Cross-references: MetaCyc RXN-8077; KEGG R09397

Enzymes curated in Swiss-Prot (44 proteins, 44 organisms):
- Methanocaldococcus jannaschii (strain ATCC 43067 / DSM 2661 / JAL-1 / JCM 10045 / NBRC 100440) (Methanococcus jannaschii): cofC, 2-phospho-L-lactate guanylyltransferase (Q58297; experimental; PMID:18260642, PMID:31469543)
- Mycetohabitans rhizoxinica (strain DSM 19002 / CIP 109453 / HKI 454) (Paraburkholderia rhizoxinica): cofC, 3-phospho-D-glycerate guanylyltransferase (E5ASS2; physiological direction left-to-right; experimental; PMID:31469543)
- Archaeoglobus fulgidus (strain ATCC 49558 / DSM 4304 / JCM 9628 / NBRC 100126 / VC-16): cofC, 2-phospho-L-lactate guanylyltransferase (O28218; by sequence model)
- Archaeoglobus profundus (strain DSM 5631 / JCM 9629 / NBRC 100127 / Av18): cofC, 2-phospho-L-lactate guanylyltransferase (D2RFQ5; by sequence model)
- Ferroglobus placidus (strain DSM 10642 / AEDII12DO): cofC, 2-phospho-L-lactate guanylyltransferase (D3RZQ1; by sequence model)
- Haloarcula marismortui (strain ATCC 43049 / DSM 3752 / JCM 8966 / VKM B-1809) (Halobacterium marismortui): cofC, 2-phospho-L-lactate guanylyltransferase (Q5UXM7; by sequence model)
- Halobacterium salinarum (strain ATCC 29341 / DSM 671 / R1): cofC, 2-phospho-L-lactate guanylyltransferase (B0R6P7; by sequence model)
- Halobacterium salinarum (strain ATCC 700922 / JCM 11081 / NRC-1) (Halobacterium halobium): cofC, 2-phospho-L-lactate guanylyltransferase (Q9HNV0; by sequence model)
- Haloferax volcanii (strain ATCC 29605 / DSM 3757 / JCM 8879 / NBRC 14742 / NCIMB 2012 / VKM B-1768 / DS2) (Halobacterium volcanii): cofC, 2-phospho-L-lactate guanylyltransferase (D4GVD5; by sequence model)
- Halomicrobium mukohataei (strain ATCC 700874 / DSM 12286 / JCM 9738 / NCIMB 13541) (Haloarcula mukohataei): cofC, 2-phospho-L-lactate guanylyltransferase (C7P363; by sequence model)
- Haloquadratum walsbyi (strain DSM 16790 / HBSQ001): cofC, 2-phospho-L-lactate guanylyltransferase (Q18FK8; by sequence model)
- Halorhabdus utahensis (strain DSM 12940 / JCM 11049 / AX-2): cofC, 2-phospho-L-lactate guanylyltransferase (C7NN78; by sequence model)
- Halorubrum lacusprofundi (strain ATCC 49239 / DSM 5036 / JCM 8891 / ACAM 34): cofC, 2-phospho-L-lactate guanylyltransferase (B9LQ33; by sequence model)
- Haloterrigena turkmenica (strain ATCC 51198 / DSM 5511 / JCM 9101 / NCIMB 13204 / VKM B-1734 / 4k) (Halococcus turkmenicus): cofC, 2-phospho-L-lactate guanylyltransferase (D2RWE9; by sequence model)
- Methanobrevibacter ruminantium (strain ATCC 35063 / DSM 1093 / JCM 13430 / OCM 146 / M1) (Methanobacterium ruminantium): cofC, 2-phospho-L-lactate guanylyltransferase (D3E2P3; by sequence model)
- Methanobrevibacter smithii (strain ATCC 35061 / DSM 861 / OCM 144 / PS): cofC, 2-phospho-L-lactate guanylyltransferase (A5UJW5; by sequence model)
- Methanocaldococcus fervens (strain DSM 4213 / JCM 15782 / AG86) (Methanococcus fervens): cofC, 2-phospho-L-lactate guanylyltransferase (C7P592; by sequence model)
- Methanocaldococcus infernus (strain DSM 11812 / JCM 15783 / ME): cofC, 2-phospho-L-lactate guanylyltransferase (D5VSX2; by sequence model)
- Methanocaldococcus sp. (strain FS406-22): cofC, 2-phospho-L-lactate guanylyltransferase (D3S534; by sequence model)
- Methanocaldococcus vulcanius (strain ATCC 700851 / DSM 12094 / M7) (Methanococcus vulcanius): cofC, 2-phospho-L-lactate guanylyltransferase (C9REF5; by sequence model)
- Methanocella arvoryzae (strain DSM 22066 / NBRC 105507 / MRE50): cofC, 2-phospho-L-lactate guanylyltransferase (Q0W6V1; by sequence model)
- Methanocella paludicola (strain DSM 17711 / JCM 13418 / NBRC 101707 / SANAE): cofC, 2-phospho-L-lactate guanylyltransferase (D1Z1G0; by sequence model)
- Methanococcoides burtonii (strain DSM 6242 / NBRC 107633 / OCM 468 / ACE-M): cofC, 2-phospho-L-lactate guanylyltransferase (Q12WF3; by sequence model)
- Methanococcus aeolicus (strain ATCC BAA-1280 / DSM 17508 / OCM 812 / Nankai-3): cofC, 2-phospho-L-lactate guanylyltransferase (A6UUS0; by sequence model)
- Methanococcus maripaludis (strain C5 / ATCC BAA-1333): cofC, 2-phospho-L-lactate guanylyltransferase (A4G074; by sequence model)
- Methanococcus maripaludis (strain C6 / ATCC BAA-1332): cofC, 2-phospho-L-lactate guanylyltransferase (A9A8H9; by sequence model)
- Methanococcus maripaludis (strain C7 / ATCC BAA-1331): cofC, 2-phospho-L-lactate guanylyltransferase (A6VIA6; by sequence model)
- Methanococcus maripaludis (strain DSM 14266 / JCM 13030 / NBRC 101832 / S2 / LL): cofC, 2-phospho-L-lactate guanylyltransferase (Q6M101; by sequence model)
- Methanococcus vannielii (strain ATCC 35089 / DSM 1224 / JCM 13029 / OCM 148 / SB): cofC, 2-phospho-L-lactate guanylyltransferase (A6URA0; by sequence model)
- Methanocorpusculum labreanum (strain ATCC 43576 / DSM 4855 / Z): cofC, 2-phospho-L-lactate guanylyltransferase (A2ST69; by sequence model)
- Methanoculleus marisnigri (strain ATCC 35101 / DSM 1498 / JR1): cofC, 2-phospho-L-lactate guanylyltransferase (A3CWL3; by sequence model)
- Methanohalophilus mahii (strain ATCC 35705 / DSM 5219 / SLP): cofC, 2-phospho-L-lactate guanylyltransferase (D5E7G9; by sequence model)
- Methanopyrus kandleri (strain AV19 / DSM 6324 / JCM 9639 / NBRC 100938): cofC, 2-phospho-L-lactate guanylyltransferase (Q8TXS3; by sequence model)
- Methanoregula boonei (strain DSM 21154 / JCM 14090 / 6A8): cofC, 2-phospho-L-lactate guanylyltransferase (A7IAF1; by sequence model)
- Methanosarcina acetivorans (strain ATCC 35395 / DSM 2834 / JCM 12185 / C2A): cofC, 2-phospho-L-lactate guanylyltransferase (Q8TQQ2; by sequence model)
- Methanosarcina barkeri (strain Fusaro / DSM 804): cofC, 2-phospho-L-lactate guanylyltransferase (Q466A1; by sequence model)
- Methanosarcina mazei (strain ATCC BAA-159 / DSM 3647 / Goe1 / Go1 / JCM 11833 / OCM 88) (Methanosarcina frisia): cofC, 2-phospho-L-lactate guanylyltransferase (Q8PU52; by sequence model)
- Methanosphaera stadtmanae (strain ATCC 43021 / DSM 3091 / JCM 11832 / MCB-3): cofC, 2-phospho-L-lactate guanylyltransferase (Q2NFK9; by sequence model)
- Methanosphaerula palustris (strain ATCC BAA-1556 / DSM 19958 / E1-9c): cofC, 2-phospho-L-lactate guanylyltransferase (B8GKC0; by sequence model)
- Methanospirillum hungatei JF-1 (strain ATCC 27890 / DSM 864 / NBRC 100397 / JF-1): cofC, 2-phospho-L-lactate guanylyltransferase (Q2FQJ1; by sequence model)
- Methanothermobacter thermautotrophicus (strain ATCC 29096 / DSM 1053 / JCM 10044 / NBRC 100330 / Delta H) (Methanobacterium thermoautotrophicum): cofC, 2-phospho-L-lactate guanylyltransferase (O26710; by sequence model)
- Methanothrix thermoacetophila (strain DSM 6194 / JCM 14653 / NBRC 101360 / PT) (Methanosaeta thermophila): cofC, 2-phospho-L-lactate guanylyltransferase (A0B5I5; by sequence model)
- Natrialba magadii (strain ATCC 43099 / DSM 3394 / CCM 3739 / CIP 104546 / IAM 13178 / JCM 8861 / NBRC 102185 / NCIMB 2190 / MS3) (Natronobacterium magadii): cofC, 2-phospho-L-lactate guanylyltransferase (D3SYZ8; by sequence model)
- Natronomonas pharaonis (strain ATCC 35678 / DSM 2160 / CIP 103997 / JCM 8858 / NBRC 14720 / NCIMB 2260 / Gabara) (Halobacterium pharaonis): cofC, 2-phospho-L-lactate guanylyltransferase (Q3IRF2; by sequence model)

Literature: PMID:31469543, PMID:30952857
